Relations of Homo sapiens RNF157 in Comparative Toxicogenomics Database, through Pathway Commons
Pathway Commons computed the links between genes from records about chemicals. Many just mean that two genes share a chemical or a treatment in the cited papers.

RNF157 has its expression controlled by NOG [PMID 27188386].
RNF157 is affected by 4,4'-sulfonyldiphenol [PMID 31601247, 31683443]; Arsenic [PMID 25304211]; Arsenic Trioxide [PMID 20458559]; Copper [PMID 20971185]; N(alpha)-methyl-L-tryptophan [PMID 31054353]; O-methyleugenol [PMID 32234424]; S-(1,2-dichlorovinyl)-L-cysteine [PMID 35811015]; benzo[a]pyrene [PMID 27901495]; bisphenol A [PMID 31601247]; crocidolite asbestos [PMID 29523930]; dorsomorphin [PMID 27188386]; formaldehyde [PMID 23649840]; fulvestrant [PMID 31601247]; lead(0) [PMID 28903495]; leflunomide [PMID 28988120]; lipopolysaccharide [PMID 35811015]; methyl methanesulfonate [PMID 23649840]; nickel atom [PMID 24768652]; nickel sulfate [PMID 22714537]; phenylmercury acetate [PMID 26272509, 27188386]; potassium chromate [PMID 22714537]; sunitinib [PMID 31533062]; triclosan [PMID 30510588]; valproic acid [PMID 23179753, 24383497, 24935251, 25979313, 26272509, 27188386 and 1 more].